2-Indanone (cpd04862) in ModelSEED biochemistry

formula C9H8O, charge 0, mass 132.0; SMILES O=C1Cc2ccccc2C1; InChIKey UMJJFEIKYGFCAT-UHFFFAOYSA-N

Synonyms: 2H-Inden-2-one, 1,3-dihydro-

KEGG C07727; MetaCyc 2INDANONE

Formed in:
- H2O + 1-Formyl-2-indanone <=> CO2 + 2 H+ + 2-Indanone + 2 e- (rxn11658)
Consumed in:
- 2 NADH + O2 + 2 2-Indanone => 2 NAD + 2 H+ + 2 3-Isochromanone (rxn03737, EC 1.14.12.-)
- 2 NADPH + O2 + 2 2-Indanone => 2 NADP + 2 H+ + 2 3-Isochromanone (rxn03738, EC 1.14.12.-)
- O2 + 2 2-Indanone => 2 CO2 + 2 1-Formyl-2-indanone (rxn03834)